6,7-dimethyl-8-ribityllumazine synthase (gene RIBH, UniProt A5UMS3, HMDBP13897); also called DMRL synthase, LS, Lumazine synthase

Organism: Methanobrevibacter smithii ATCC 35061
EC: 2.5.1.78
Specific function: Catalyzes the formation of 6,7-dimethyl-8-ribityllumazine by condensation of 5-amino-6-(D-ribitylamino)uracil with 3,4-dihydroxy-2-butanone 4-phosphate. This is the penultimate step in the biosynthesis of riboflavin.
Domains: DMRL_synthase (PF00885)

Pathways
Biosynthesis of cofactors (map01240); Biosynthesis of secondary metabolites (map01110); riboflavin biosynthesis; Riboflavin metabolism (map00740)

Associated metabolites
Lumazine

Gene Ontology
Biological process: riboflavin biosynthetic process
Cellular component: riboflavin synthase complex
Molecular function: 6,7-dimethyl-8-ribityllumazine synthase activity

References
PMID 17563350